Polypeptide chain elongation in Saccharomyces cerevisiae (strain RM11-1a) (Baker's yeast)

Class: Protein biosynthesis

Member: Elongation factor G, mitochondrial, gene MEF1, UniProt B3LT39
  Location: Mitochondrion
  Function: Mitochondrial GTPase that catalyzes the GTP-dependent ribosomal translocation step during translation elongation. During this step, the ribosome changes from the pre-translocational (PRE) to the post-translocational (POST) state as the newly formed A-site-bound peptidyl-tRNA and P-site-bound deacylated tRNA move to the P and E sites, respectively. Catalyzes the coordinated movement of the two tRNA molecules, the mRNA and conformational changes in the ribosome.
  Evidence for the pathway: by sequence model
